Organism: Escherichia coli K-12 MG1655
General function: protein secretion
Specific function: Required for formation of the rod structure of the flagellar apparatus. Together with FliI and FliH, may constitute the export apparatus of flagellin.

Gene Ontology:
Function: bacterial-type flagellum assembly; integral component of membrane; plasma membrane; protein secretion

Protein: Flagellar biosynthesis protein FlhA (flhA, b1879, UniProt P76298)